Nicotinamide adenine dinucleotide metabolism in the immune response, autoimmunity and inflammageing
Nicotinamide adenine dinucleotide metabolism in the immune response, autoimmunity and inflammageing. Maria N. Navarro, et al. Br J Pharmacol. 2022 May;179(9):1839-1856. PMC9292562, F4

Nicotinamide adenine dinucleotide (NAD+) metabolism alters the development of autoimmune diseases. (a) Therapeutic strategies to modulate NAD+ levels in experimental autoimmune encephalomyelitis (EAE) mouse model of multiple sclerosis (MS). MS is characterised by immune cell infiltration, axonal degeneration and demyelination. Strategies aiming to increase NAD+ levels (i.e., CD38 knock‐outs or supplementation with NAD+ precursors) ameliorate EAE severity by different mechanisms: Inhibiting inflammasome assembly and increasing autophagy, and increasing the Treg/Th17 ratio via SIRT1 and Tph1 activation. The administration of mitoribosome‐targeting antibiotics reduced respiration and decreased NAD concentration, leading to reduced Th17 effector function and EAE protection. The kynurenine pathway for de novo synthesis of NAD+ is activated in EAE mice, and long‐term activation of the kynurenine pathway generates an environment with increased concentration of NAD+ together with other toxic metabolites, worsening EAE. (b) Inflammatory bowel diseases (IBD) are characterised by enhanced gut inflammation and permeability, and increased risk to develop colorectal cancer. The therapeutic properties of NAD+ precursors in IBD are exemplified by their role in activating anti‐colitogenic SIRTs and supressing the pro‐inflammatory NF‐κB signalling. Furthermore, pharmacological inhibition of NAMPT as well as modulation of the NAD+/SIRT1 axis using an aryl hydrocarbon receptor (AhR) agonist offers a striking opportunity to fight against IBD

Possible Homo sapiens genes, matched automatically to the figure's text: CD38, MICE, TPH1, SIRT1, HLA-DRB1, AHR, NAMPT
Possible Mus musculus genes, matched automatically to the figure's text: Cd38, Tph1, Sirt1, Ahr, Nampt
